Organism: Mus musculus

Receptors in cell-cell communication lists:
[this ligand] (Gap junction delta-3 protein): listed by NeuronChatDB; Gap-junction-protein

Ligand: Gjd3
Protein name: Gap junction delta-3 protein